Organism: Alcaligenaceae
Source: RegPrecise 3
Regulator type: Transcription factor
Genomes: Bordetella bronchiseptica RB50 (3 genes); Bordetella petrii DSM 12804 (4 genes); Bordetella avium 197N (6 genes)
Most common sites: AGAGTTGACACT, AGTGTCAACTCT, ATTGTCGACAAT, ACTGTCAACAGT, ACTGTTGACAGT, ATTGTCAACATG

Regulated gene orthologs, most conserved first:
- prpR (Propionate catabolism transcriptional regulator, GntR family): 3 of 3 genomes (BB1351, Bpet1813, BAV2731)
- BAV0623 (carboxyvinyl-carboxyphosphonate phosphorylmutase( EC:2.7.8.23 )): 2 of 3 genomes (BB1341, BAV0623)
- acnA (Aconitate hydratase (EC 4.2.1.3)): 2 of 3 genomes (BB1342, BAV0625)
- acnD (Aconitate hydratase (EC 4.2.1.3)/2-methylcitrate dehydratase FeS dependent (EC 4.2.1.79)): 2 of 3 genomes (Bpet1814, BAV2732)
- BAV2733 (PrpF protein involved in 2-methylcitrate cycle): 2 of 3 genomes (Bpet1815, BAV2733)
- prpD (2-methylcitrate dehydratase (EC 4.2.1.79)): 1 of 3 genomes (Bpet1812)

Regulog: PrpR - Alcaligenaceae
Biological process: Methylcitrate utilization
Effector: 2-methylcitrate
Regulator family: GntR/Others
